Equation: anthranilate + S-adenosyl-L-methionine = N-methylanthranilate + S-adenosyl-L-homocysteine + H(+)
Left side:
- anthranilate: CHEBI:16567; formula C7H6NO2, charge -1; SMILES Nc1ccccc1C(=O)[O-]
- S-adenosyl-L-methionine [S-adenosyl-L-methionine zwitterion]: CHEBI:59789; formula C15H23N6O5S, charge 1; SMILES C[S+](CC[C@H]([NH3+])C(=O)[O-])C[C@H]1O[C@@H](n2cnc3c(N)ncnc32)[C@H](O)[C@@H]1O
Right side:
- N-methylanthranilate: CHEBI:36557; formula C8H8NO2, charge -1; SMILES CNc1ccccc1C(=O)[O-]
- S-adenosyl-L-homocysteine [S-adenosyl-L-homocysteine zwitterion]: CHEBI:57856; formula C14H20N6O5S, charge 0; SMILES Nc1ncnc2c1ncn2[C@@H]1O[C@H](CSCC[C@H]([NH3+])C(=O)[O-])[C@@H](O)[C@H]1O
- H(+) [hydron]: CHEBI:15378; formula H, charge 1; SMILES [H+]
Reaction SMILES (left to right): NC1=C(C(=O)[O-])C=CC=C1.C[S+](CC[C@H]([NH3+])C(=O)[O-])C[C@H]1O[C@@H](N2C=NC3=C2N=CN=C3N)[C@H](O)[C@@H]1O>>CNC1=C(C(=O)[O-])C=CC=C1.NC1=NC=NC2=C1N=CN2[C@@H]1O[C@H](CSCC[C@H]([NH3+])C(=O)[O-])[C@@H](O)[C@H]1O.[H+]
Status: approved, chemically balanced.

Enzymes curated in Swiss-Prot (1 proteins, 1 organisms):
- Ruta graveolens (Common rue): (A9X7L0; experimental; PMID:17988223)

Literature: PMID:17988223

Enzyme classification: EC 2.1.1.111, anthranilate N-methyltransferase
Gene Ontology function: GO:0030774 anthranilate N-methyltransferase activity
Cross-references: MetaCyc ANTHRANILATE-N-METHYLTRANSFERASE-RXN; KEGG R00984
Rhea entry RHEA:12180.
